Pathway: NAD(+) biosynthesis
Organism: Salmonella paratyphi A (strain ATCC 9150 / SARB42)

Class: Cofactor biosynthesis

Sub-pathway: nicotinate D-ribonucleotide from nicotinate
Step 1 of 1: Nicotinate phosphoribosyltransferase, gene pncB (SPA1794), UniProt Q5PGD8, EC 6.3.4.21
  5-phospho-alpha-D-ribose 1-diphosphate + nicotinate + ATP + H2O = nicotinate beta-D-ribonucleotide + ADP + phosphate + diphosphate [RHEA:36163]
  Evidence for the pathway: by sequence model

Sub-pathway: deamido-NAD(+) from nicotinate D-ribonucleotide
Step 1 of 1: Probable nicotinate-nucleotide adenylyltransferase, gene nadD (SPA2089), UniProt Q5PM85, EC 2.7.7.18
  nicotinate beta-D-ribonucleotide + ATP + H(+) = deamido-NAD(+) + diphosphate [RHEA:22860]
  Function: Catalyzes the reversible adenylation of nicotinate mononucleotide (NaMN) to nicotinic acid adenine dinucleotide (NaAD).
  Evidence for the pathway: by sequence model

Sub-pathway: NAD(+) from deamido-NAD(+) (ammonia route)
Step 1 of 1: NH(3)-dependent NAD(+) synthetase, gene nadE (SPA1534), UniProt Q5PHB6, EC 6.3.1.5
  deamido-NAD(+) + NH4(+) + ATP = AMP + diphosphate + NAD(+) + H(+) [RHEA:21188]
  Function: Catalyzes the ATP-dependent amidation of deamido-NAD to form NAD. Uses ammonia as a nitrogen source.
  Evidence for the pathway: by sequence model

Sub-pathway: quinolinate from iminoaspartate
Step 1 of 1: Quinolinate synthase, gene nadA (SPA1987), UniProt Q5PCN5, EC 2.5.1.72
  iminosuccinate + dihydroxyacetone phosphate => quinolinate + phosphate + 2 H2O + H(+) [RHEA:25888]
  Cofactors: [4Fe-4S] cluster
  Location: Cytoplasm
  Evidence for the pathway: by sequence model
